Organism: Arthrobacter sp. (strain FB24)

Sub-pathway: (S)-dihydroorotate from bicarbonate
Step 1 of 3: Carbamoyl phosphate synthase large chain, gene carB (Arth_2262), UniProt A0JX72, EC 6.3.4.16, 6.3.5.5
  hydrogencarbonate + L-glutamine + 2 ATP + H2O = carbamoyl phosphate + L-glutamate + 2 ADP + phosphate + 2 H(+) [RHEA:18633]
  hydrogencarbonate + NH4(+) + 2 ATP = carbamoyl phosphate + 2 ADP + phosphate + 2 H(+) [RHEA:18029]
  Cofactors: Mg(2+), Mn(2+)
  Function: Large subunit of the glutamine-dependent carbamoyl phosphate synthetase (CPSase). CPSase catalyzes the formation of carbamoyl phosphate from the ammonia moiety of glutamine, carbonate, and phosphate donated by ATP, constituting the first step of 2 biosynthetic pathways, one leading to arginine and/or urea and the other to pyrimidine nucleotides. The large subunit (synthetase) binds the substrates ammonia (free or transferred from glutamine from the small subunit), hydrogencarbonate and ATP and carries out an ATP-coupled ligase reaction, activating hydrogencarbonate by forming carboxy phosphate which reacts with ammonia to form carbamoyl phosphate.
  Evidence for the pathway: by sequence model
Step 2 of 3: Aspartate carbamoyltransferase catalytic subunit, gene pyrB (Arth_2266), UniProt A0JX76, EC 2.1.3.2
  carbamoyl phosphate + L-aspartate = N-carbamoyl-L-aspartate + phosphate + H(+) [RHEA:20013]
  Evidence for the pathway: by sequence model

Sub-pathway: orotate from (S)-dihydroorotate (quinone route)
Step 1 of 1: Dihydroorotate dehydrogenase (quinone), gene pyrD (Arth_2221), UniProt A0JX31, EC 1.3.5.2
  (S)-dihydroorotate + a quinone = orotate + a quinol [RHEA:30187]
  Cofactors: FMN
  Location: Cell membrane; Peripheral membrane protein
  Evidence for the pathway: by sequence model

Pathway: UMP biosynthesis via de novo pathway (pyrimidine metabolism) in Arthrobacter sp. (strain FB24).
